Reaction: beta-D-glucose 1-phosphate = alpha-D-glucose 1-phosphate
Mass and charge balanced.
Compounds:
- beta-D-glucose 1-phosphate (MNXM1106066; chebi:57684), C6H11O9P, charge -2, SMILES O=P([O-])([O-])O[C@@H]1O[C@H](CO)[C@@H](O)[C@H](O)[C@H]1O
- alpha-D-glucose 1-phosphate (MNXM1364214; chebi:58601), C6H11O9P, charge -2, SMILES O=P([O-])([O-])O[C@H]1O[C@H](CO)[C@@H](O)[C@H](O)[C@H]1O

The same reaction in each source database:
- ModelSEED: Glucose-1-phosphate = beta-D-Glucose 1-phosphate

Names: RXN-10639.c

Source identifiers: ModelSEED rxn20993
MetaNetX MNXR175779
